Pathway: L-glutamate degradation via mesaconate pathway
Organism: Treponema denticola (strain ATCC 35405 / DSM 14222 / CIP 103919 / JCM 8153 / KCTC 15104)

Class: Amino-acid degradation

Sub-pathway: acetate and pyruvate from L-glutamate
Step 1 of 4: Glutamate mutase epsilon subunit, gene glmE (TDE_2236), UniProt Q73KI2, EC 5.4.99.1
  (2S,3S)-3-methyl-L-aspartate = L-glutamate [RHEA:12857]
  Cofactors: adenosylcob(III)alamin
  Evidence for the pathway: by sequence model
Step 1 of 4: Glutamate mutase sigma subunit, gene glmS (TDE_1023), UniProt P61191, EC 5.4.99.1
  (2S,3S)-3-methyl-L-aspartate = L-glutamate [RHEA:12857]
  Cofactors: adenosylcob(III)alamin
  Evidence for the pathway: by sequence model
